Candidate Homo sapiens genes, from OCR of the figure and alias matching: CAD, DFFB, ACOD1, ERLEC1, METTL2B, GZMM

Caption: Lignin biosynthetic pathway, simplified schematic. Not all of the pathways or enzymes are necessarily known or distinct. CAD is a generic term (cinnamyl-alcohol dehydrogenase) for the enzyme class that catalyzes the final reduction to hydroxycinnamyl alcohols—CAD′ may or may not be different from CAD and CAD". Similarly for CCR (cinnamoyl-CoA reductase).
Paper: NMR characterization of altered lignins extracted from tobacco plants down-regulated for lignification enzymes cinnamylalcohol dehydrogenase and cinnamoyl-CoA reductase. John Ralph, et al. Proc Natl Acad Sci U S A. 1998 Oct 27;95(22):12803-12808. PMC23601, F1
Pathway figure: Lignin biosynthetic pathway, simplified schematic
